Gene expression of Argos by PntP2 ( EGF signaling pathway Diagram )

Organism: Homo sapiens
Source: INOH (Pathway Commons 12) MI0035381

Evidence (PubMed): 9154002, 10728983, 16123311, 16771628

Steps in order:

(1) Binding
Equation: Argos [chromatin] + PntP2_p {phosphorylated} [nucleus] → PntP2_p:Argos [nucleus]
Where:
  Argos = complex of coding region (IMR_0003029) (DNA), responsive element (IGS_0000028) (DNA)
  PntP2_p:Argos = complex of PntP2_p {phosphorylated}, Argos
Evidence (PubMed): 16123311, 16771628
Follows, from another pathway: ERK cascade ( EGF signaling pathway Diagram )
Followed by: step 2

(2) Transcription
Template: coding region (IMR_0003029) (DNA) [chromatin]
Product: mRNA(Argos) (IGS_0000040) [nucleus]
Regulated by: PntP2_p {phosphorylated} [nucleus]
Evidence (PubMed): 16123311, 16771628
Followed by: step 3

(3) Translocation
Equation: mRNA(Argos) (IGS_0000040) [nucleus] → mRNA(Argos) (IGS_0000040) [cytosol]
Evidence (PubMed): 16123311, 16771628
Followed by: step 4

(4) Translation
Template: mRNA(Argos) (IGS_0000040)
Product: Argos (aos)
Location: cytosol
Evidence (PubMed): 16771628, 16123311

Members (3): IGS_0000028, IGS_0000040, IMR_0003029
Drosophila melanogaster genes: aos, pnt